Organism: Bos taurus
Type: enzyme
General function: Involved in protein binding

Associated metabolites:
Zinc

Protein: BARD1 protein (gene BARD1, UniProt A5PJF0, BMDBP02395)